MNXR169824: chloroacetanilide N-alkylformylase

Reaction: 2 oxidized [2Fe-2S]-[ferredoxin] + butyl formate + N-(2,6-diethylphenyl)-2-chloroacetamide + H2O = 2 reduced [2Fe-2S]-[ferredoxin] + butachlor + O2
Not balanced or not checked.
Compounds:
- oxidized [2Fe-2S]-[ferredoxin] (MNXM1089881; rheaG:10000)
- butyl formate (MNXM119955; chebi:88514), C5H10O2, charge 0, SMILES CCCCOC=O
- N-(2,6-diethylphenyl)-2-chloroacetamide (MNXM128427; chebi:136492), C12H16ClNO, charge 0, SMILES CCC1=CC=CC(CC)=C1NC(=O)CCl
- H2O (WATER; mnx:WATER), H2O, charge 0, SMILES [H]O[H]
- reduced [2Fe-2S]-[ferredoxin] (MNXM1089882; rheaG:10001)
- butachlor (MNXM44954; chebi:3230), C17H26ClNO2, charge 0, SMILES CCCCOCN(C(=O)CCl)C1=C(CC)C=CC=C1CC
- O2 (MNXM735438; chebi:15379), O2, charge 0, SMILES O=O
EC numbers: 1.14.15.23 (chloroacetanilide N-alkylformylase)

The same reaction in each source database:
- Rhea 52204: butachlor + 2 reduced [2Fe-2S]-[ferredoxin] + O2 + 2 H(+) = butyl formate + N-(2,6-diethylphenyl)-2-chloroacetamide + 2 oxidized [2Fe-2S]-[ferredoxin] + H2O
